Automatic matches of the figure's words to Homo sapiens gene names (unchecked): CD4, TIGIT, TAM, ATF3, IFNG

Caption: The intratumoral microbiota, such as Fusobacterium nucleatum (Fn), demonstrates dual pro- and anti-tumorigenic roles through immunomodulatory mechanisms across tumor types. (1) Pro-Tumorigenic Effects of Fn Across Tumor Types. In colorectal cancer (CRC), Fn reduces FoxP3+ Tregs and increases M2 macrophages, while its associated succinate suppresses CD8+ T-cell infiltration via inhibition of the cGAS–IFN-β pathway. In esophageal squamous cell carcinoma (ESCC), non-small cell lung cancer (NSCLC), and melanoma, Fn-Dps upregulates PD-L1 through ATF3-dependent activation, leading to T-cell suppression. Notably, in ESCC, this is mediated by FipA-induced inactivation and Fap2/TIGIT binding, which inhibits NK/T cell killing and αPD-L1-mediated CD4+/CD8+ T-cell proliferation. In breast cancer (BC), Fn recruits immunosuppressive myeloid cells, contributing to an immunosuppressive tumor microenvironment (TME). (2) Anti-Tumorigenic Effects of Fn in Specific Contexts. In CRC, elevated Fn levels correlate with improved response to PD-1 inhibition, mediated through NF-κB/STING-mediated PD-L1 elevation and IFN-γ+CD8+ TIL proliferation. In oral squamous cell carcinoma (OSCC), Fn enrichment is associated with a better patient prognosis. Created with BioRender.com
Paper: Intratumoral microbiota remodeling of the tumor microenvironment impact solid tumor immunotherapy. Jiawen Jia, et al. Cell Death Dis. 2026 Dec;17(1). PMC12828053, F7
Pathway figure: F. nucleatum in immunotherapy efficacy in solid tumors
